SLAIN2: innate immunity interactions
Curated in InnateDB. Organism: Homo sapiens.

- APP physically associates with SLAIN2 (physical association). protein array, PMID 21832049